ompC
Escherichia coli K-12 MG1655, RegulonDB 14.5

Location: 2311646-2312749, reverse strand
Promoter sequences: the transcription start is the capital letter

Genes in order:
1. ompC (b2215): outer membrane porin C

Transcription units:
- ompC, from promoter ompCp1 (sigma70), start -81 from ompC, sequence cttaaaagttttagtatcatattcgtgttggattattctgcatttttggggagaatggacTtgccgactgattaatgaggg; activated by CpxR-phosphorylated, OmpR-P, EnvY; repressed by YjjQ, Lrp, Lrp-L-leucine, IHF, MicC, RybB, RseX; ends at a mapped terminator. Strong evidence, PMID 2203749, 6304064, 22960566, 17426813, 8125343, 1289796, 8002608, 23274360.
- ompC, from promoter ompCp2, start -115 from ompC, sequence cattttgaaacatctatagcgataaatgaaacatcttaaaagttttagtatcatattcgtGttggattattctgcattttt; repressed by Lrp, MicC, RybB, RseX; ends at a mapped terminator. Strong evidence, PMID 2203749, 8125343, 23274360, 1289796, 17426813.
- ompC, from promoter ompCp3, start -138 from ompC, sequence cttaaaaagttcccttgcatttacattttgaaacatctatagcgataaatgaaacatcttAaaagttttagtatcatattc; repressed by Lrp, IHF, MicC, RybB, RseX; ends at a mapped terminator. Strong evidence, PMID 2203749, 8125343, 23274360, 1289796, 17426813.
